Reaction: 2-Amino-7,9-dihydropurin-8-one 2'-deoxyribonucleoside (MNXM165672) + H2O2 (MNXM732620) = 2-Aminopurine 2'-deoxyribonucleoside (MNXM165860) + O2 (MNXM735438) + H2O (WATER)
Not balanced or not checked.

The same reaction in each source database:
- SABIO-RK: H2O + O2 + 2-Aminopurine 2'-deoxyribonucleoside = H2O2 + 2-Amino-7,9-dihydropurin-8-one 2'-deoxyribonucleoside

Names: xanthine oxidase
EC numbers: 1.17.3.2 (xanthine oxidase)
Source identifiers: SABIO-RK 11892
MetaNetX MNXR130889
